spoIIQ
Bacillus subtilis 168, DBTBS 4.1

Genes
Genes Synonyms Direction Genome position Function COG ID
spoIIQ ywnI - 3759702..3760553 COG0739M

Operon evidence: Genome analysis
Reference: Londono-Vallejo JA, et al. (1997), Presecan E, et al. (1997), Genbank Y08559

Promoters

Binding factor Regulation Location Absolute position Binding seq.(cis-element) Experimental evidence
SigF Promoter -40:+27 3760541..3760607 AGGTTGTATATATTTTCAGAAAAGTGTTCAGAATGTTGCTGAGGTGATGAAACAATGAGAGAGGAAG Amaya EI & Piggot PJ (2001): PE
Londono-Vallejo JA, et al. (1997): DB

Terminator

Terminator sequence Absolute position Position from stop codon Free energy [kcal/mol] Downstream of
GAAAACGTCTATCCTTGTGATGGGCGTTTTTTTCTGTTACT
     >>>>>>>>     <<<<<<<<
3759672..3759692
10..30
-10.6
spoIIQ
